CellML model, repository ModelEngineering/ExplorerSB: A Model For Human Ventricular Tissue

Publication: PMID 14656705

This variant of the model was created by Penny Noble of Oxford University, and represents the parameters given for the endocardial cell variant in Ten Tusscher et al. 2004. This file is known to run in PCEnv and COR.
Cardiac arrhythmias and sudden cardiac death are amongst the most common causes of premature death in the devloped world. However despite their prevalance, they remain relatively poorly understood. Mathematical models, which capture the function of the beating human heart, play an important role in cardiac research. In part this is because practical experiments on human hearts are limited, and animal hearts may differ significantly in their anatomy and physiology relative to the human heart. In addition, cardiac arrhythmias are three dimensional phenomena, while experimental observations are mainly limited to surface recordings.
Existing mathematical models of human ventricular cells include:
Priebe and Beuckelmann, Electrophysiological Model of the Human Ventricular Myocyte, 1998; and
Bernus et al. A Computationally Efficient Electrophysiological Model of Human Ventricular Cells, 2002.
However, these models have their limitations, such as the fact that several of the equations are based on animal data. The aim of the 2004 study by ten Tusscher et al., is to develop a new model for human ventricular cells that is based on recent experimetnal data and that is computationally efficient for large-scale spatial simulations. A schematic diagrma of the modl can be seen in below.
The model has been described here in CellML (the raw CellML description of the ten Tusscher et al. 2004 model can be downloaded in various formats as described in ).
The complete original paper reference is cited below:
A model for human ventricular tissue, K.H.W.J. ten Tusscher, D. Noble, P.J. Noble, and A.V. Panfilov, 2004, American Journal of Physiology , 286, H1573-H1589. (Full text (HTML) and PDF versions of the article are available to subscribers on the American Journal of Physiology website.) PubMed ID: 14656705

Component membrane
  values: V = -86.2 millivolt, R = 8314.47 joule per mole kelvin, T = 310 kelvin, F = 96485.3 coulomb per millimole, Cm = 0.185 microF per cm2, V_c = 0.016404 micrometre3
  d(V)/dtime = (-1) / 1 * (i_K1 + i_to + i_Kr + i_Ks + i_CaL + i_NaK + i_Na + i_b_Na + i_NaCa + i_b_Ca + i_p_K + i_p_Ca + i_Stim)
  i_Stim = Istim
Component reversal_potentials
  values: P_kna = 0.03 nanoA per millimolar
  E_Na = R * T / F * ln(Na_o / Na_i)
  E_K = R * T / F * ln(K_o / K_i)
  E_Ks = R * T / F * ln((K_o + P_kna * Na_o) / (K_i + P_kna * Na_i))
  E_Ca = 0.5 * R * T / F * ln(Ca_o / Ca_i)
Component inward_rectifier_potassium_current
  values: g_K1 = 5.405 nanoS per picoF
  alpha_K1 = 0.1 / (1 + exp(0.06 * (V - E_K - 200)))
  beta_K1 = (3 * exp(0.0002 * (V - E_K + 100)) + exp(0.1 * (V - E_K - 10))) / (1 + exp((-0.5) * (V - E_K)))
  xK1_inf = alpha_K1 / (alpha_K1 + beta_K1)
  i_K1 = g_K1 * xK1_inf * (V - E_K)
Component rapid_time_dependent_potassium_current
  values: g_Kr = 0.096 nanoS per picoF
  i_Kr = g_Kr * sqrt(K_o / 5.4) * Xr1 * Xr2 * (V - E_K)
Component rapid_time_dependent_potassium_current_Xr1_gate
  values: Xr1 = 0
  xr1_inf = 1 / (1 + exp((-26 - V) / 7))
  alpha_xr1 = 450 / (1 + exp((-45 - V) / 10))
  beta_xr1 = 6 / (1 + exp((V + 30) / 11.5))
  tau_xr1 = alpha_xr1 * beta_xr1
  d(Xr1)/dtime = (xr1_inf - Xr1) / tau_xr1
Component rapid_time_dependent_potassium_current_Xr2_gate
  values: Xr2 = 1
  xr2_inf = 1 / (1 + exp((V + 88) / 24))
  alpha_xr2 = 3 / (1 + exp((-60 - V) / 20))
  beta_xr2 = 1.12 / (1 + exp((V - 60) / 20))
  tau_xr2 = alpha_xr2 * beta_xr2
  d(Xr2)/dtime = (xr2_inf - Xr2) / tau_xr2
Component slow_time_dependent_potassium_current
  values: g_Ks = 0.245 nanoS per picoF
  i_Ks = g_Ks * Xs^2 * (V - E_Ks)
Component slow_time_dependent_potassium_current_Xs_gate
  values: Xs = 0
  xs_inf = 1 / (1 + exp((-5 - V) / 14))
  alpha_xs = 1100 / sqrt(1 + exp((-10 - V) / 6))
  beta_xs = 1 / (1 + exp((V - 60) / 20))
  tau_xs = alpha_xs * beta_xs
  d(Xs)/dtime = (xs_inf - Xs) / tau_xs
Component fast_sodium_current
  values: g_Na = 14.838 nanoS per picoF
  i_Na = g_Na * m^3 * h * j * (V - E_Na)
Component fast_sodium_current_m_gate
  values: m = 0
  m_inf = 1 / (1 + exp((-56.86 - V) / 9.03))^2
  alpha_m = 1 / (1 + exp((-60 - V) / 5))
  beta_m = 0.1 / (1 + exp((V + 35) / 5)) + 0.1 / (1 + exp((V - 50) / 200))
  tau_m = alpha_m * beta_m
  d(m)/dtime = (m_inf - m) / tau_m
Component fast_sodium_current_h_gate
  values: h = 0.75
  h_inf = 1 / (1 + exp((V + 71.55) / 7.43))^2
  alpha_h = {0.057 * exp((-(V + 80)) / 6.8) if V < -40; otherwise 0}
  beta_h = {2.7 * exp(0.079 * V) + 310000 * exp(0.3485 * V) if V < -40; otherwise 0.77 / (0.13 * (1 + exp((V + 10.66) / (-11.1))))}
  tau_h = 1 / (alpha_h + beta_h)
  d(h)/dtime = (h_inf - h) / tau_h
Component fast_sodium_current_j_gate
  values: j = 0.75
  j_inf = 1 / (1 + exp((V + 71.55) / 7.43))^2
  alpha_j = {((-25428) * exp(0.2444 * V) - 6.948e-06 * exp((-0.04391) * V)) * (V + 37.78) / (1 + exp(0.311 * (V + 79.23))) if V < -40; otherwise 0}
  beta_j = {0.02424 * exp((-0.01052) * V) / (1 + exp((-0.1378) * (V + 40.14))) if V < -40; otherwise 0.6 * exp(0.057 * V) / (1 + exp((-0.1) * (V + 32)))}
  tau_j = 1 / (alpha_j + beta_j)
  d(j)/dtime = (j_inf - j) / tau_j
Component sodium_background_current
  values: g_bna = 0.00029 nanoS per picoF
  i_b_Na = g_bna * (V - E_Na)
Component L_type_Ca_current
  values: g_CaL = 0.000175 nanoS per picoF
  i_CaL = g_CaL * d * f * fCa * 4 * V * F^2 / (R * T) * (Ca_i * exp(2 * V * F / (R * T)) - 0.341 * Ca_o) / (exp(2 * V * F / (R * T)) - 1)
Component L_type_Ca_current_d_gate
  values: d = 0
  d_inf = 1 / (1 + exp((-5 - V) / 7.5))
  alpha_d = 1.4 / (1 + exp((-35 - V) / 13)) + 0.25
  beta_d = 1.4 / (1 + exp((V + 5) / 5))
  gamma_d = 1 / (1 + exp((50 - V) / 20))
  tau_d = alpha_d * beta_d + gamma_d
  d(d)/dtime = (d_inf - d) / tau_d
Component L_type_Ca_current_f_gate
  values: f = 1
  f_inf = 1 / (1 + exp((V + 20) / 7))
  tau_f = 1125 * exp((-(V + 27)^2) / 240) + 80 + 165 / (1 + exp((25 - V) / 10))
  d(f)/dtime = (f_inf - f) / tau_f
Component L_type_Ca_current_fCa_gate
  values: fCa = 1
  alpha_fCa = 1 / (1 + (Ca_i / 0.000325)^8)
  beta_fCa = 0.1 / (1 + exp((Ca_i - 0.0005) / 0.0001))
  gama_fCa = 0.2 / (1 + exp((Ca_i - 0.00075) / 0.0008))
  fCa_inf = (alpha_fCa + beta_fCa + gama_fCa + 0.23) / 1.46
  tau_fCa = 2
  d_fCa = (fCa_inf - fCa) / tau_fCa
  d(fCa)/dtime = {0 if 0.01 * d_fCa > 0 and V > -60; otherwise d_fCa}
Component calcium_background_current
  values: g_bca = 0.000592 nanoS per picoF
  i_b_Ca = g_bca * (V - E_Ca)
Component transient_outward_current
  values: g_to = 0.073 nanoS per picoF
  i_to = g_to * r * s * (V - E_K)
Component transient_outward_current_s_gate
  values: s = 1
  s_inf = 1 / (1 + exp((V + 28) / 5))
  tau_s = 1000 * exp((-(V + 67)^2) / 1000) + 8
  d(s)/dtime = (s_inf - s) / tau_s
Component transient_outward_current_r_gate
  values: r = 0
  r_inf = 1 / (1 + exp((20 - V) / 6))
  tau_r = 9.5 * exp((-(V + 40)^2) / 1800) + 0.8
  d(r)/dtime = (r_inf - r) / tau_r
Component sodium_potassium_pump_current
  values: P_NaK = 1.362 picoA per picoF, K_mk = 1 millimolar, K_mNa = 40 millimolar
  i_NaK = P_NaK * K_o / (K_o + K_mk) * Na_i / (Na_i + K_mNa) / (1 + 0.1245 * exp((-0.1) * V * F / (R * T)) + 0.0353 * exp((-V) * F / (R * T)))
Component sodium_calcium_exchanger_current
  values: K_NaCa = 1000 picoA per picoF, K_sat = 0.1, alpha = 2.5, gamma = 0.35, Km_Ca = 1.38 millimolar, Km_Nai = 87.5 millimolar
  i_NaCa = K_NaCa * (exp(gamma * V * F / (R * T)) * Na_i^3 * Ca_o - exp((gamma - 1) * V * F / (R * T)) * Na_o^3 * Ca_i * alpha) / ((Km_Nai^3 + Na_o^3) * (Km_Ca + Ca_o) * (1 + K_sat * exp((gamma - 1) * V * F / (R * T))))
Component calcium_pump_current
  values: g_pCa = 0.825 nanoS per picoF, K_pCa = 0.0005 millimolar
  i_p_Ca = g_pCa * Ca_i / (Ca_i + K_pCa)
Component potassium_pump_current
  values: g_pK = 0.0146 nanoS per picoF
  i_p_K = g_pK * (V - E_K) / (1 + exp((25 - V) / 5.98))
Component calcium_dynamics
  values: Ca_i = 0.0002 millimolar, Ca_o = 2 millimolar, Ca_SR = 0.2 millimolar, g = 1, tau_g = 2 millisecond, a_rel = 0.016464 millimolar per millisecond, b_rel = 0.25 millimolar, c_rel = 0.008232 millimolar per millisecond, K_up = 0.00025 millimolar, V_leak = 8e-05 per millisecond, Vmax_up = 0.000425 millimolar per millisecond, Buf_c = 0.15 millimolar, K_buf_c = 0.001 millimolar, Buf_sr = 10 millimolar, K_buf_sr = 0.3 millimolar, V_sr = 0.001094 micrometre3
  i_rel = (a_rel * Ca_SR^2 / (b_rel^2 + Ca_SR^2) + c_rel) * d * g
  i_up = Vmax_up / (1 + K_up^2 / Ca_i^2)
  i_leak = V_leak * (Ca_SR - Ca_i)
  g_inf = {1 / (1 + (Ca_i / 0.00035)^6) if Ca_i < 0.00035; otherwise 1 / (1 + (Ca_i / 0.00035)^16)}
  d_g = (g_inf - g) / tau_g
  d(g)/dtime = {0 if 0.01 * d_g > 0 and V > -60; otherwise d_g}
  Ca_i_bufc = 1 / (1 + Buf_c * K_buf_c / (Ca_i + K_buf_c)^2)
  Ca_sr_bufsr = 1 / (1 + Buf_sr * K_buf_sr / (Ca_SR + K_buf_sr)^2)
  d(Ca_i)/dtime = Ca_i_bufc * (i_leak - i_up + i_rel - (i_CaL + i_b_Ca + i_p_Ca - 2 * i_NaCa) / (2 * V_c * F) * Cm)
  d(Ca_SR)/dtime = Ca_sr_bufsr * V_c / V_sr * (i_up - (i_rel + i_leak))
Component sodium_dynamics
  values: Na_i = 11.6 millimolar, Na_o = 140 millimolar
  d(Na_i)/dtime = (-(i_Na + i_b_Na + 3 * i_NaK + 3 * i_NaCa)) / (V_c * F) * Cm
Component potassium_dynamics
  values: K_i = 138.3 millimolar, K_o = 5.4 millimolar
  d(K_i)/dtime = (-(i_K1 + i_to + i_Kr + i_Ks + i_p_K + i_Stim - 2 * i_NaK)) / (V_c * F) * Cm
Component stimulus_protocol
  values: IstimStart = 100 millisecond, IstimEnd = 50000 millisecond, IstimAmplitude = -52 picoA per picoF, IstimPeriod = 1000 millisecond, IstimPulseDuration = 1 millisecond
  Istim = {IstimAmplitude if time >= IstimStart and time <= IstimEnd and time - IstimStart - floor((time - IstimStart) / IstimPeriod) * IstimPeriod <= IstimPulseDuration; otherwise 0}